Reaction: S-adenosyl-L-homocysteine (MNXM1102167) + H(+) (MNXM1) + Avermectin A1a aglycone (MNXM7086) = S-adenosyl-L-methionine (MNXM1363767) + Avermectin B1a aglycone (MNXM5626)
Mass and charge balanced.

The same reaction in each source database:
- KEGG: Avermectin B1a aglycone + S-Adenosyl-L-methionine <=> Avermectin A1a aglycone + S-Adenosyl-L-homocysteine
- ModelSEED: S-Adenosyl-L-methionine + Avermectin B1a aglycone = S-Adenosyl-homocysteine + H+ + Avermectin A1a aglycone

Names: R06477
EC numbers: 2.1.1.-
Source identifiers: KEGG R06477, ModelSEED rxn04338
MetaNetX MNXR110282
